Nitrate reduction (assimilation) in Aliivibrio fischeri (strain ATCC 700601 / ES114) (Vibrio fischeri)

Class: Nitrogen metabolism

Member: Cytochrome c-552, gene nrfA (VF_1554), UniProt Q5E4J7, EC 1.7.2.2
  6 Fe(III)-[cytochrome c] + NH4(+) + 2 H2O = 6 Fe(II)-[cytochrome c] + nitrite + 8 H(+) [RHEA:13089]
  Cofactors: Ca(2+), heme c
  Location: Periplasm
  Evidence for the pathway: by sequence model
